Drug group: Oxymetazoline
KEGG drug group DG01029

## Class
* Cardiovascular agent
* DG01456  Adrenergic receptor agonist
* DG01450  alpha-Adrenergic receptor agonist
* DG01448  alpha1-Adrenergic receptor agonist
* DG01654  alpha1-Adrenergic receptor specific agonist

## Members
* D08322  Oxymetazoline (INN)
* D01022  Oxymetazoline hydrochloride (JAN/USP)  <US>

## Comment
* ATC code: R01AA05 R01AB07 S01GA04
